Complex: Iqgap3-Pik3cd-Pik3r1 complex
Organism: Mus musculus
Source: CORUM 5.0

Subunits:
Iqgap3
Pik3cd
Pik3r1